One subsystem of Ankrah2021 - Genome scale metabolic model of Drosophila gut microbe Acetobacter pomorum (BioModels MODEL2002040003), a genome-scale metabolic model of Acetobacter pomorum: 7 reactions and 2 genes.

1. UDP-sugar hydrolase, EC 3.6.1.54
   H2O + UDP-2,3-bis(3-hydroxytetradecanoyl)glucosamine => 2 H+ + 2,3-Bis(3-hydroxytetradecanoyl)-beta-D-glucosaminyl 1-phosphate + UMP  (cytoplasm)

2. 3-deoxy-manno-octulosonate-8-phosphatase, EC 3.1.3.45
   H2O + 3-Deoxy-D-manno-octulosonate 8-phosphate => 3-Deoxy-D-manno-2-octulosonate + Phosphate  (cytoplasm)

3. D-glycero-D-manno-hepose 1-phosphate adenyltransferase, EC 2.7.7.70
   ATP + D-Glycero-D-manno-heptose 1-phosphate + H+ => ADP-D-glycero-D-manno-heptose + Diphosphate  (cytoplasm)
   Genes: ApDm4_2629

4. D-glycero-D-manno-heptose 7-phosphate kinase, EC 2.7.7.70
   ATP + D-Glycero-D-manno-heptose 7-phosphate => ADP + D-Glycero-D-manno-heptose 1,7-bisphosphate + H+  (cytoplasm)
   Genes: ApDm4_2629

5. Core oligosaccharide lipid A transport via ABC system (periplasm)
   ATP [cytoplasm] + core oligosaccharide lipid A [cytoplasm] + H2O [cytoplasm] => ADP [cytoplasm] + core oligosaccharide lipid A [periplasm] + H+ [cytoplasm] + Phosphate [cytoplasm]
   Genes: ApDm4_0859

6. Lipid (cold) A transport via ABC system (periplasm)
   ATP [cytoplasm] + H2O [cytoplasm] + cold adapted KDO(2)-lipid (A) [cytoplasm] => ADP [cytoplasm] + H+ [cytoplasm] + cold adapted KDO(2)-lipid (A) [periplasm] + Phosphate [cytoplasm]
   Genes: ApDm4_0859

7. Lipid A transport via ABC system (periplasm)
   ATP [cytoplasm] + H2O [cytoplasm] + KDO(2)-lipid (A) [cytoplasm] => ADP [cytoplasm] + H+ [cytoplasm] + KDO(2)-lipid (A) [periplasm] + Phosphate [cytoplasm]
   Genes: ApDm4_0859

Genes: ApDm4_2629, ApDm4_0859

Subsystem: Lipopolysaccharide Biosynthesis / Recycling